glyoxylate cycle

Organisms with evidence: Arabidopsis thaliana col, Escherichia coli K-12 substr. MG1655, Haloferax volcanii
Source: MetaCyc

Identifier: GLYOXYLATE-BYPASS
Synonyms: glyoxylate bypass; glyoxylate shunt
Pathway class: Generation of Precursor Metabolites and Energy
Part of: superpathway of glyoxylate cycle and fatty acid degradation; superpathway of glyoxylate bypass and TCA
Linked pathways: acetyl-CoA -> pyruvate decarboxylation to acetyl CoA I; succinate -> Biosynthesis
Expected taxonomic range: Archaea; Eukaryota; Bacteria
Key reactions: isocitrate lyase; malate synthase G
References: PMID 2512996, 11173291, 13430766, 6389540, 6329757, 627278, 6378912

Summary:
The glyoxylate cycle is a sequence of anaplerotic reactions (reactions that form metabolic intermediates for biosynthesis) that enables an organism to use substrates that enter central carbon metabolism at the level of acetyl-CoA as the sole carbon source. Such substrates include fatty acids, alcohols, and esters (often the products of fermentation), as well as waxes, alkenes, and methylated compounds. The pathway does not occur in vertebrates, but it is found in plants and certain bacteria, fungi, and invertebrates.

The pathway is essentially a modified version of the TCA cycle I (prokaryotic) that bypasses those steps in the cycle that lead to a loss of CO2. Acetyl-CoA enters the cycle at two steps, but no carbon escapes it in the form of CO2.

The glyoxylate cycle uses a two-step bypass. One key enzyme, isocitrate lyase (EC 4.1.3.1), converts D-threo-isocitrate to form succinate and glyoxylate. A second key enzyme, malate synthase (EC 2.3.3.9), condenses glyoxylate and a second molecule of acetyl-CoA to form (S)-malate. The subsequent oxidation of malate regenerates the initial acetyl-CoA acceptor molecule of the TCA cycle, oxaloacetate. Thus, the succinate that was formed by isocitrate lyase (EC 4.1.3.1) can be withdrawn from the cycle and used for cell carbon biosynthesis.

The pathway was originally discovered in bacteria [PMID 13430766], but later was found to operate in some eukaryotic organisms as well. In plants the cycle is invovled in the metabolism of storage oils during germination of seeds [Brownleader97]. The cycle also operates in developing eggs of nematodes, where it converts triacylglycerols to carbohydrates [PMID 627278].

In Escherichia coli the pathway is active when growth on 2 carbon compounds requires conservation of 4 carbon TCA intermediates. Two acetyl-CoA are taken up per turn. The glyoxylate cycle is repressed during growth on glucose and induced by growth on acetate [PMID 2512996, 6378912, 6389540, 6329757].

It should be notes that some organisms possess alternative pathways that convert acetyl-CoA to 4 carbon biosynthetic intermediates, such as the ethylmalonyl-CoA pathway and the methylaspartate cycle.

Reactions in order:
1. (S)-malate + NAD+ <=> oxaloacetate + NADH + H+ (EC 1.1.1.37; MALATE-DEH-RXN)
   enzyme: malate dehydrogenase [Arabidopsis thaliana], encoded by AT5G09660 (At5g09660), AT1G53240 (At1g53240), AT2G22780 (At2g22780)
   enzyme: malate dehydrogenase (NAD-linked) [Methylobacterium extorquens], encoded by mdh (MexAM1_META1p1537)
   enzyme: malate dehydrogenase (NAD) [Arabidopsis thaliana], encoded by At3G47520 (At3g47520); located in chloroplast
   enzyme: malate dehydrogenase (NAD) [Medicago sativa], encoded by cMDH (O48905); located in cytosol
   enzyme: malate dehydrogenase [Sus scrofa], encoded by MDH1 (P11708)
   enzyme: malate dehydrogenase [Mytilus trossulus], encoded by cmdh (Q3S893)
   enzyme: malate dehydrogenase [Mycobacterium tuberculosis], encoded by mdh (Rv1240)
   enzyme: malate dehydrogenase [Homo sapiens], encoded by MDH1 (P40925)
   enzyme: malate dehydrogenase (NAD), gene not recorded
   enzyme: malate dehydrogenase [Triticum aestivum], encoded by cyMDH (A3KLL4); located in cytosol
   enzyme: malate dehydrogenase [Escherichia coli], encoded by mdh (b3236); located in membrane, cytosol
   enzyme: malate dehydrogenase, gene not recorded
   enzyme: malate dehydrogenase [Homo sapiens], encoded by MDH2 (P40926); located in mitochondrial lumen
   follows step 6
2. acetyl-CoA + H2O + oxaloacetate => citrate + coenzyme A + H+ (EC 2.3.3.3, 2.3.3.16, 2.3.3.1; CITSYN-RXN)
   enzyme: citrate synthase [Escherichia coli], encoded by gltA (b0720); activated by acetyl-CoA (allosteric), K+, ADP-D-ribose; inhibited by 2-oxoglutarate (allosteric), adenosine 3'-monophosphate (competitive), carboxymethyl-CoA, NADH (allosteric), propanoyl-CoA; located in cytosol
   enzyme: citrate synthase, gene not recorded
   enzyme: citrate synthase [Mycobacterium tuberculosis], encoded by gltA2 (Rv0896)
   enzyme: citrate synthase [Daucus carota], encoded by CS (O80433); located in mitochondrion
   enzyme: citrate synthase [Acetobacter aceti], encoded by aarA (P20901)
   enzyme: citrate synthase [Saccharomyces cerevisiae], encoded by CIT3 (YPR001W)
   enzyme: citrate synthase [Helicobacter pylori], encoded by gltA (HP_0026)
   enzyme: citrate synthase [Escherichia coli], encoded by prpC (b0333); located in cytosol
   enzyme: citrate synthase [Haloarcula marismortui], encoded by citZ (Q5UZI9)
   enzyme: citrate synthase [Homo sapiens], encoded by CS (O75390)
   enzyme: citrate synthase [Arabidopsis thaliana], encoded by CSY4 (At2g44350); located in mitochondrion
3. citrate <=> cis-aconitate + H2O (EC 4.2.1.3; ACONITATEDEHYDR-RXN)
   enzyme: citrate dehydratase [Homo sapiens], encoded by ACO2 (Q99798); located in mitochondrial lumen
   enzyme: aconitase [Aspergillus terreus], encoded by Aco (O74699); located in mitochondrial lumen
   enzyme: aconitate hydratase [Salmonella enterica], encoded by acnB (STM0158), acnA (STM1712)
   enzyme: citrate hydro-lyase [Escherichia coli], encoded by acnB (b0118); cofactors: a [4Fe-4S] iron-sulfur cluster; located in cytosol
   enzyme: citrate hydro-lyase (cis-aconitate-forming), gene not recorded (protein aconitase)
   enzyme: Cytoplasmic aconitate hydratase [Homo sapiens], encoded by ACO1 (P21399); located in cytosol
   enzyme: aconitase [Arabidopsis thaliana], encoded by ACO1 (At4g35830)
   enzyme: citrate hydro-lyase (cis-aconitate-forming) [Mycobacterium tuberculosis], encoded by acn (Rv1475c)
   enzyme: aconitate hydratase [Saccharomyces cerevisiae], encoded by ACO1 (YLR304C)
   enzyme: citrate hydro-lyase (cis-aconitate-forming) [Escherichia coli], encoded by acnA (b1276); cofactors: a [4Fe-4S] iron-sulfur cluster; located in cytosol
4. cis-aconitate + H2O <=> D-threo-isocitrate (EC 4.2.1.3; ACONITATEHYDR-RXN)
   enzyme: D-threo-isocitrate hydro-lyase (cis-aconitate-forming) [Mycobacterium tuberculosis], encoded by acn (Rv1475c)
   enzyme: D-threo-isocitrate hydro-lyase (cis-aconitate-forming) [Escherichia coli], encoded by acnA (b1276); cofactors: a [4Fe-4S] iron-sulfur cluster; located in cytosol
   enzyme: aconitate hydratase [Saccharomyces cerevisiae], encoded by ACO1 (YLR304C)
   enzyme: D-threo-isocitrate hydro-lyase [Escherichia coli], encoded by acnB (b0118); cofactors: a [4Fe-4S] iron-sulfur cluster; located in cytosol
   enzyme: aconitase [Arabidopsis thaliana], encoded by ACO1 (At4g35830)
   enzyme: aconitate hydratase [Homo sapiens], encoded by ACO1 (P21399); located in cytosol
   enzyme: D-threo-isocitrate hydro-lyase (cis-aconitate-forming), gene not recorded (protein aconitase)
   enzyme: aconitate hydratase [Homo sapiens], encoded by ACO2 (Q99798); located in mitochondrial lumen
5. D-threo-isocitrate <=> glyoxylate + succinate (EC 4.1.3.1; ISOCIT-CLEAV-RXN)
   enzyme: isocitrate lyase [Mycobacterium tuberculosis], encoded by icl (Rv0467); cofactors: Mn2+, Mg2+; inhibited by (S)-malate, 3-nitropropanoate, itaconic anhydride, itaconate, 3-bromopyruvate, oxalate
   enzyme: isocitrate lyase [Escherichia coli], encoded by aceA (b4015); cofactors: Mg2+; inhibited by 2-oxoglutarate, 3-phospho-D-glycerate (competitive), 2-hydroxymalonate, methylmalonate, malonate (competitive), 5,5'-dithio-bis-2-nitrobenzoate, Hg2+, itaconate (uncompetitive), 3-nitropropanoate, glycolate, cis-aconitate, chloride, iodoacetate, Ca2+, succinate (uncompetitive), phosphoenolpyruvate (uncompetitive), oxalate (competitive), allicin
   enzyme: isocitrate lyase [Arabidopsis thaliana], encoded by icl (At3g21720)
6. acetyl-CoA + H2O + glyoxylate => H+ + (S)-malate + coenzyme A (EC 2.3.3.9; MALSYN-RXN)
   enzyme: malate synthase A [Escherichia coli], encoded by aceB (b4014); cofactors: Mg2+; inhibited by pyruvate (competitive), oxalate (competitive); located in cytosol
   enzyme: malate synthase, gene not recorded
   enzyme: Malate synthase G GlcB [Mycobacterium tuberculosis], encoded by glcB (Rv1837c); located in inner membrane (sensu Actinobacteria), cytosol, cell wall (sensu Actinobacteria), extracellular space
   enzyme: malate synthase [Sulfolobus solfataricus], encoded by SSO1334 (Q97YI7)
   enzyme: malate synthase G [Escherichia coli], encoded by glcB (b2976); cofactors: Mg2+; inhibited by pyruvate, glycolate (competitive), oxalate (competitive); located in cytosol
   enzyme: malate synthase [Mycobacterium tuberculosis], encoded by glcB (Rv1837c); cofactors: Mn2+, Mg2+; inhibited by 3-bromopyruvate, (S)-malate, oxalate, phosphoenolpyruvate; located in inner membrane (sensu Actinobacteria), cytosol, cell wall (sensu Actinobacteria), extracellular space
   enzyme: malate synthase [Arabidopsis thaliana], encoded by MLS (At5g03860)
   enzyme: malate synthase [Saccharomyces cerevisiae], encoded by DAL7 (YIR031C), MLS1 (YNL117W)
   enzyme: malate synthase [Homo sapiens], encoded by CLYBL (Q8N0X4); cofactors: Mg2+

Genes (33): AT5G09660, mdh, At3G47520, cMDH, MDH1, cmdh, AT1G53240, cyMDH, AT2G22780, MDH2, gltA, gltA2, CS, aarA, CIT3, prpC, citZ, CSY4, ACO2, Aco, acnB, ACO1, acn, acnA, icl, aceA, aceB, glcB, SSO1334, MLS, DAL7, MLS1, CLYBL
